Organism: Salmonella enteritidis PT4 (strain P125109)

Sub-pathway: (S)-tetrahydrodipicolinate from L-aspartate
Step 4 of 4: 4-hydroxy-tetrahydrodipicolinate reductase, gene dapB (SEN0065), UniProt B5R1Q4, EC 1.17.1.8
  (S)-2,3,4,5-tetrahydrodipicolinate + NAD(+) + H2O = (2S,4S)-4-hydroxy-2,3,4,5-tetrahydrodipicolinate + NADH + H(+) [RHEA:35323]
  (S)-2,3,4,5-tetrahydrodipicolinate + NADP(+) + H2O = (2S,4S)-4-hydroxy-2,3,4,5-tetrahydrodipicolinate + NADPH + H(+) [RHEA:35331]
  Location: Cytoplasm
  Evidence for the pathway: by sequence model

Sub-pathway: LL-2,6-diaminopimelate from (S)-tetrahydrodipicolinate (succinylase route)
Step 1 of 3: 2,3,4,5-tetrahydropyridine-2,6-dicarboxylate N-succinyltransferase, gene dapD (SEN0219), UniProt B5R3H8, EC 2.3.1.117
  (S)-2,3,4,5-tetrahydrodipicolinate + succinyl-CoA + H2O = (S)-2-succinylamino-6-oxoheptanedioate + CoA [RHEA:17325]
  Location: Cytoplasm
  Evidence for the pathway: by sequence model
Step 3 of 3: Succinyl-diaminopimelate desuccinylase, gene dapE (SEN2462), UniProt B5R4J0, EC 3.5.1.18
  N-succinyl-(2S,6S)-2,6-diaminopimelate + H2O = (2S,6S)-2,6-diaminopimelate + succinate [RHEA:22608]
  Cofactors: Zn(2+), Co(2+)
  Function: Catalyzes the hydrolysis of N-succinyl-L,L-diaminopimelic acid (SDAP), forming succinate and LL-2,6-diaminopimelate (DAP), an intermediate involved in the bacterial biosynthesis of lysine and meso-diaminopimelic acid, an essential component of bacterial cell walls.
  Evidence for the pathway: by sequence model

Pathway: L-lysine biosynthesis via DAP pathway (amino-acid biosynthesis) in Salmonella enteritidis PT4 (strain P125109).
